A KEGG ortholog group

[Pathways]
  Salivary secretion (map04970)

This ortholog is histatin.
KEGG ortholog K13913
Symbol: HTN

[Genes in model organisms]
  Homo sapiens (human): HTN1, HTN3

[References]
  Sabatini LM and Azen EA. Histatins, a family of salivary histidine-rich proteins, are encoded by at least two loci (HIS1 and HIS2). Biochem Biophys Res Commun 160:495-502 (1989) PMID:2719677
  Tsai H and Bobek LA. Human salivary histatins: promising anti-fungal therapeutic agents. Crit Rev Oral Biol Med 9:480-97 (1998) PMID:9825223
